Curated chemical-gene interactions, Comparative Toxicogenomics Database
Organism: Chrysemys picta

Interactions in context:
- the compound inhibits the reaction [[6-fluorotestosterone co-treated with Norgestrel] binds to and results in increased activity of AR protein] (PMID 33049310)
- the compound binds to and results in increased activity of ESR1 protein (PMID 33049310)

Compound: 2-chloro-4-phenylphenol (MeSH C012257)
